MtmW, Ketoreductase (MITE MITE0000017; uniprot Q194Q1, genpept CAK50787.1)

Organism: Streptomyces argillaceus
Cluster: mithramycin (MIBiG BGC0000247)
Cofactors: NADP

Reaction 1: reduction
  CO[C@H](C(=O)[C@H](O)C(C)=O)[C@@H]1Cc2cc3cc(OC4CC(OC5CC(O)C(O)C(C)O5)C(O)C(C)O4)c(C)c(O)c3c(O)c2C(=O)[C@H]1OC1CC(OC2CC(OC3CC(C)(O)C(O)C(C)O3)C(O)C(C)O2)C(O)C(C)O1 => CO[C@H](C(=O)[C@H](O)[C@@H](C)O)[C@@H]1Cc2cc3cc(OC4CC(OC5CC(O)C(O)C(C)O5)C(O)C(C)O4)c(C)c(O)c3c(O)c2C(=O)[C@H]1OC1CC(OC2CC(OC3CC(C)(O)C(O)C(C)O3)C(O)C(C)O2)C(O)C(C)O1
  reaction SMARTS: [#6:1]-[#8:2]/[#6@@:3](-[#6@:11]1-[#6@:47](\[#8:48]-[#6:49]2-[#8:76]-[#6:74](-[#6:75])-[#6:72](-[#8:73])-[#6:51](-[#8:52]-[#6:53]3-[#8:71]-[#6:69](-[#6:70])-[#6:67](-[#8:68])-[#6:55](-[#8:56]-[#6:57]4-[#8:66]-[#6:64](-[#6:65])-[#6:62](-[#8:63])-[#6:59](-[#8:61])(-[#6])-[#6:58]-4)-[#6:54]-3)-[#6:50]-2)-[#6:45](=[#8])-[#6:44]2:[#6:13](:[#6:14]:[#6:15]3:[#6:41](:[#6:42]:2-[#8]):[#6:39](-[#8]):[#6:37](-[#6]):[#6:17](-[#8:18]-[#6:19]2-[#8:36]-[#6:34](-[#6:35])-[#6:32](-[#8:33])-[#6:21](-[#8:22]-[#6:23]4-[#8:31]-[#6:29](-[#6:30])-[#6:27](-[#8:28])-[#6:25](-[#8:26])-[#6:24]-4)-[#6:20]-2):[#6:16]:3)-[#6:12]/1)-[#6:4](-[#6@@:6](-[#6:8](=[#8:10])-[#6:9])/[#8:7])=[#8]>>[#6:1]-[#8:2]/[#6@@:9](-[#6@:37]1-[#6@:17](\[#8:18]-[#6:19]2-[#8:36]-[#6:34](-[#6:35])-[#6:32](-[#8:33])-[#6:21](-[#8:22]-[#6:49]3-[#8:76]-[#6:74](-[#6:75])-[#6:72](-[#8:73])-[#6:51](-[#8:52]-[#6:53]4-[#8:71]-[#6:69](-[#6:70])-[#6:67](-[#8:68])-[#6:55](-[#8:56])(-[#6])-[#6:54]-4)-[#6:50]-3)-[#6:20]-2)-[#6:16](=[#8])-[#6:15]2:[#6:41](:[#6:42]:[#6:44]3:[#6:13](:[#6:14]:2-[#8]):[#6:12](-[#8]):[#6:11](-[#6:3]):[#6:47](-[#8:48]-[#6:23]2-[#8:31]-[#6:29](-[#6:30])-[#6:27](-[#8:28])-[#6:25](-[#8:26]-[#6:57]4-[#8:66]-[#6:64](-[#6:65])-[#6:62](-[#8:63])-[#6:59](-[#8:61])-[#6:58]-4)-[#6:24]-2):[#6:45]:3)-[#6:39]/1)-[#6:8](-[#6@@:6](-[#6@:4](-[#8])/[#6])/[#8:7])=[#8:10]
  evidence: In vitro assay; doi:10.1002/anie.201910241

References: doi:10.1002/anie.201910241